Organism: Homo sapiens

Regulation collected from pathway and interaction resources:
AR (Androgen receptor) regulates transcription of [this gene product] [HTRIdb; PMID 20610535]
FOXP3 (Forkhead box protein P3) regulates transcription of [this gene product] [HTRIdb; PMID 20554955]

Target: LEKR1
Identifier: Q6ZMV7
Protein name: Protein LEKR1